Data on one enzyme class from the literature (BRENDA) (part 12 of 12)

KM (mM):
- 0.22 7(R,S)-tetrahydrobiopterin pH 7.0, 25°C, recombinant enzyme; Homo sapiens [Pey 2006]
- kinetics, molecular dynamics simulations, structure-energetics calculations, and molecular interaction fields, overview; Homo sapiens [Pey 2006]

pH Optimum:
- 7 assay at; Homo sapiens [Pey 2006]

Ki (mM):
- 0.0023 0.0049 7(S)-tetrahydrobiopterin pH 7.0, 25°C, recombinant enzyme, versus (6R)-tetrahydrobiopterin; Homo sapiens [Pey 2006]
- inhibition kinetics; Homo sapiens [Pey 2006]

Enzyme: EC 1.14.16.1: phenylalanine 4-monooxygenase.
Names used:
- cePAH; Caenorhabditis elegans [Flydal 2010]
- DicPAH; Dictyostelium discoideum [Zhuang 2010]
- HPAH; Homo sapiens [Leandro 2011, Boonyapiwat 2011]
- L-phenylalanine 4-hydroxylase; Chromobacterium violaceum [Kino 2009]
- P4H; Pseudomonas fluorescens, Pseudomonas aeruginosa, Pseudomonas putida, Cupriavidus necator, Xanthomonas campestris [Carluccio 2016]
- PAH; Homo sapiens, Chromobacterium violaceum, Rattus norvegicus, Caenorhabditis elegans, Colwellia psychrerythraea 34H, Gallus gallus, Chloroflexus aurantiacus, Mus musculus, Dictyostelium discoideum, Legionella pneumophila, Colwellia psychrerythraea [Leandro 2006, Kim 2006, Boonyapiwat 2005, Pey 2006, Han 2006, Kozak 2006, Lueleyap 2006, Teigen 2005, Siltberg-Liberles 2008, Bercovich 2008a, Li 2008, Daniele 2008, Calvo 2008, Zurflueh 2008, Loaiza 2008, Leiros 2007, Eavri 2007, Patel 2007, Bercovich 2008b, Gramer 2007, Dobrowolski 2007, Okano 2007, Lartey 2008, Nascimento 2008, Boonyapiwat 2008]
- PAH; further papers [Lee 2008, Steventon 2009a, Brenner 2008, Pey 2009, Kino 2009, Patel 2008, Dobrowolski 2009a, Dobrowolski 2009b, Boonyapiwat 2009, Bik-Multanowski 2008, Steventon 2009b, Gunasekera 2009, Lartey 2009, Stojiljkovic 2009, Gersting 2010, Antypa 2010, Jaffe 2013, Ronau 2013, Kim 2012, Flydal 2013, Flydal 2012, Carluccio 2013, Shi 2012, Ronau 2014, Hayakawa 2017]
- PAH; further papers [Ye 2016, Ramirez 2017, Leandro 2017a, Leandro 2017b, Pecimonova 2017, Yu 2014, Meisburger 2016, Chadha 2015, Carluccio 2016, Reblova 2015, Baruteau 2014, Shen 2016, Becher 2016, Arturo 2016, Fuchs 2014, Patel 2016, Vandenbossche 2016]
- PheH; Rattus norvegicus, Chromobacterium violaceum, Homo sapiens [Pavon 2006, Panay 2008, Li 2010, Roberts 2013, Daubner 2013, Roberts 2014, Zhang 2015, Subedi 2016, Meisburger 2016, Zhang 2016]
- phenylalanine 4-hydroxylase; Pseudomonas fluorescens, Pseudomonas aeruginosa, Pseudomonas putida, Cupriavidus necator, Xanthomonas campestris [Carluccio 2016]
- phenylalanine hydroxylase; Rattus norvegicus, Homo sapiens, Chromobacterium violaceum, Caenorhabditis elegans, Colwellia psychrerythraea 34H, Gallus gallus, Chloroflexus aurantiacus, Mus musculus, Dictyostelium discoideum, Leishmania major, Legionella pneumophila, Colwellia psychrerythraea, Pseudomonas fluorescens, Pseudomonas aeruginosa, Pseudomonas putida, Cupriavidus necator, Xanthomonas campestris [Pavon 2006, Leandro 2006, Kim 2006, Pey 2006, Han 2006, Kozak 2006, Lueleyap 2006, Teigen 2005, Siltberg-Liberles 2008, Daniele 2007, Bercovich 2008a, Li 2008, Daniele 2008, Calvo 2008, Zurflueh 2008, Loaiza 2008, Leiros 2007, Eavri 2007, Yan 2008, Bercovich 2008b, Gramer 2007, Dobrowolski 2007, Okano 2007, Lartey 2008, Nascimento 2008]
- phenylalanine hydroxylase; further papers [Panay 2008, Boonyapiwat 2008, Lee 2008, Steventon 2009a, Brenner 2008, Pey 2009, Patel 2008, Dobrowolski 2009a, Dobrowolski 2009b, Bik-Multanowski 2008, Steventon 2009b, Gunasekera 2009, Lartey 2009, Stojiljkovic 2009, Zhuang 2010, Flydal 2010, Li 2011, Li 2010, Leandro 2011, Gersting 2010, Boonyapiwat 2011, Lye 2011, Antypa 2010, Jaffe 2013, Roberts 2013]
- phenylalanine hydroxylase; further papers [Daubner 2013, Ronau 2013, Kim 2012, Flydal 2013, Flydal 2012, Carluccio 2013, Shi 2012, Ronau 2014, Roberts 2014, Zhang 2015, Subedi 2016, Hayakawa 2017, Ye 2016, Ramirez 2017, Leandro 2017a, Leandro 2017b, Pecimonova 2017, Yu 2014, Meisburger 2016, Zhang 2016, Chadha 2015, Carluccio 2016, Reblova 2015, Baruteau 2014, Shen 2016]
- phenylalanine hydroxylase; further papers [Becher 2016, Arturo 2016, Fuchs 2014, Patel 2016, Vandenbossche 2016]
- phenylalanine monooxygenase; Homo sapiens, Mus musculus [Boonyapiwat 2009, Vandenbossche 2016]
- PheOH; Homo sapiens [Daniele 2007]
- phhA; Legionella pneumophila, Pseudomonas fluorescens, Pseudomonas aeruginosa, Pseudomonas putida, Cupriavidus necator, Xanthomonas campestris [Flydal 2012, Carluccio 2016]

References:
[Pavon 2006] Pavon, J.A.; Fitzpatrick, P.F. Insights into the catalytic mechanisms of phenylalanine and tryptophan hydroxylase from kinetic isotope effects on aromatic hydroxylation (2006), Biochemistry, 45, 11030-11037.
[Leandro 2006] Leandro, J.; Nascimento, C.; Tavares de Almeida, I.; Leandro, P. Co-expression of different subunits of human phenylalanine hydroxylase: Evidence of negative interallelic complementation (2006), Biochim. Biophys. Acta, 1762, 544-550.
[Kim 2006] Kim, S.W.; Jung, J.; Oh, H.J.; Kim, J.; Lee, K.S.; Lee, D.H.; Park, C.; Kimm, K.; Koo, S.K.; Jung, S.C. Structural and functional analyses of mutations of the human phenylalanine hydroxylase gene (2006), Clin. Chim. Acta, 365, 279-287.
[Boonyapiwat 2005] Boonyapiwat, B.; Panagopoulos, P.; Jones, H.; Mitchell, S.C.; Forbes, B.; Steventon, G.B. Phenylalanine 4-monooxygenase and the S-oxidation of S-carboxymethyl-L-cysteine in HepG2 cells (2005), Drug Metabol. Drug Interact., 21, 1-18.
[Pey 2006] Pey, A.L.; Martinez, A.; Charubala, R.; Maitland, D.J.; Teigen, K.; Calvo, A.; Pfleiderer, W.; Wood, J.M.; Schallreuter, K.U. Specific interaction of the diastereomers 7(R)- and 7(S)-tetrahydrobiopterin with phenylalanine hydroxylase: implications for understanding primapterinuria and vitiligo (2006), FASEB J., 20, 2130-2132.
[Han 2006] Han, A.Y.; Lee, A.Q.; Abu-Omar, M.M. EPR and UV-Vis studies of the nitric oxide adducts of bacterial phenylalanine hydroxylase: effects of cofactor and substrate on the iron environment (2006), Inorg. Chem., 45, 4277-4283.
[Kozak 2006] Kozak, L.; Hrabincova, E.; Kintr, J.; Horky, O.; Zapletalova, P.; Blahakova, I.; Mejstrik, P.; Prochazkova, D. Identification and characterization of large deletions in the phenylalanine hydroxylase (PAH) gene by MLPA: evidence for both homologous and non-homologous mechanisms of rearrangement (2006), Mol. Genet. Metab., 89, 300-309.
[Lueleyap 2006] Lueleyap, H.U.; Alptekin, D.; Pazarba?i, A.; Kasap, M.; Kasap, H.; Demirhindi, H.; Mungan, N.; Ozer, G.; Froster, U.G. The importance of arginine mutation for the evolutionary structure and function of phenylalanine hydroxylase gene (2006), Mutat. Res., 601, 39-45.
[Teigen 2005] Teigen, K.; Jensen, V.R.; Martinez, A. The reaction mechanism of phenylalanine hydroxylase. - A question of coordination (2005), Pteridines, 16, 27-34.
[Siltberg-Liberles 2008] Siltberg-Liberles, J.; Martinez, A. Searching distant homologs of the regulatory ACT domain in phenylalanine hydroxylase (2008), Amino Acids, 36, 235-249.
[Daniele 2007] Daniele, A.; Cardillo, G.; Pennino, C.; Carbone, M.T.; Scognamiglio, D.; Correra, A.; Pignero, A.; Castaldo, G.; Salvatore, F. Molecular epidemiology of phenylalanine hydroxylase deficiency in Southern Italy: a 96% detection rate with ten novel mutations (2007), Ann. Hum. Genet., 71, 185-193.
[Bercovich 2008a] Bercovich, D.; Elimelech, A.; Yardeni, T.; Korem, S.; Zlotogora, J.; Gal, N.; Goldstein, N.; Vilensky, B.; Segev, R.; Avraham, S.; Loewenthal, R.; Schwartz, G.; Anikster, Y. A mutation analysis of the phenylalanine hydroxylase (PAH) gene in the Israeli population (2008), Ann. Hum. Genet., 72, 305-309.
[Li 2008] Li, J.; Fitzpatrick, P.F. Characterization of metal ligand mutants of phenylalanine hydroxylase: Insights into the plasticity of a 2-histidine-1-carboxylate triad (2008), Arch. Biochem. Biophys., 475, 164-168.
[Daniele 2008] Daniele, A.; Cardillo, G.; Pennino, C.; Carbone, M.T.; Scognamiglio, D.; Esposito, L.; Correra, A.; Castaldo, G.; Zagari, A.; Salvatore, F. Five human phenylalanine hydroxylase proteins identified in mild hyperphenylalaninemia patients are disease-causing variants (2008), Biochim. Biophys. Acta, 1782, 378-384.
[Calvo 2008] Calvo, A.C.; Pey, A.L.; Ying, M.; Loer, C.M.; Martinez, A. Anabolic function of phenylalanine hydroxylase in Caenorhabditis elegans (2008), FASEB J., 22, 3046-3058.
[Zurflueh 2008] Zurflueh, M.R.; Zschocke, J.; Lindner, M.; Feillet, F.; Chery, C.; Burlina, A.; Stevens, R.C.; Thoeny, B.; Blau, N. Molecular genetics of tetrahydrobiopterin-responsive phenylalanine hydroxylase deficiency (2008), Hum. Mutat., 29, 167-175.
[Loaiza 2008] Loaiza, A.; Armstrong, K.M.; Baker, B.M.; Abu-Omar, M.M. Kinetics of thermal unfolding of phenylalanine hydroxylase variants containing different metal cofactors (FeII, CoII, and ZnII) and their isokinetic relationship (2008), Inorg. Chem., 47, 4877-4883.
[Leiros 2007] Leiros, H.K.; Pey, A.L.; Innselset, M.; Moe, E.; Leiros, I.; Steen, I.H.; Martinez, A. Structure of phenylalanine hydroxylase from Colwellia psychrerythraea 34H, a monomeric cold active enzyme with local flexibility around the active site and high overall stability (2007), J. Biol. Chem., 282, 21973-21986.
[Eavri 2007] Eavri, R.; Lorberboum-Galski, H. A novel approach for enzyme replacement therapy. The use of phenylalanine hydroxylase-based fusion proteins for the treatment of phenylketonuria (2007), J. Biol. Chem., 282, 23402-23409.
[Yan 2008] Yan, S.; Wu, G. Connecting mutant phenylalanine hydroxylase with phenylketonuria (2008), J. Clin. Monit. Comput., 22, 333-342.
[Patel 2007] Patel, N.G.; Iliadou, C.; Boonyapiwat, B.; Barlow, D.J.; Forbes, B.; Mitchell, S.C.; Steventon, G.B. Enzyme kinetic and molecular modelling studies of sulphur-containing substrates of phenylalanine 4-monooxygenase (2007), J. Enzyme Inhib. Med. Chem., 23, 958-63.
[Bercovich 2008b] Bercovich, D.; Elimelech, A.; Zlotogora, J.; Korem, S.; Yardeni, T.; Gal, N.; Goldstein, N.; Vilensky, B.; Segev, R.; Avraham, S.; Loewenthal, R.; Schwartz, G.; Anikster, Y. Genotype-phenotype correlations analysis of mutations in the phenylalanine hydroxylase (PAH) gene (2008), J. Hum. Genet., 53, 407-418.
[Gramer 2007] Gramer, G.; Burgard, P.; Garbade, S.F.; Lindner, M. Effects and clinical significance of tetrahydrobiopterin supplementation in phenylalanine hydroxylase-deficient hyperphenylalaninaemia (2007), J. Inherit. Metab. Dis., 30, 556-562.
[Dobrowolski 2007] Dobrowolski, S.F.; Ellingson, C.; Coyne, T.; Grey, J.; Martin, R.; Naylor, E.W.; Koch, R.; Levy, H.L. Mutations in the phenylalanine hydroxylase gene identified in 95 patients with phenylketonuria using novel systems of mutation scanning and specific genotyping based upon thermal melt profiles (2007), Mol. Genet. Metab., 91, 218-227.
[Okano 2007] Okano, Y.; Takatori, K.; Kudo, S.; Sakaguchi, T.; Asada, M.; Kajiwara, M.; Yamano, T. Effects of tetrahydrobiopterin and phenylalanine on in vivo human phenylalanine hydroxylase by phenylalanine breath test (2007), Mol. Genet. Metab., 92, 308-314.
[Lartey 2008] Lartey, F.M.; Austic, R.E. Phenylalanine requirement, imbalance, and dietary excess in one-week-old chicks: growth and phenylalanine hydroxylase activity (2008), Poult. Sci., 87, 291-297.
[Nascimento 2008] Nascimento, C.; Leandro, J.; Tavares de Almeida, I.; Leandro, P. Modulation of the activity of newly synthesized human phenylalanine hydroxylase mutant proteins by low-molecular-weight compounds (2008), Protein J., 27, 392-400.
[Panay 2008] Panay, A.J.; Fitzpatrick, P.F. Kinetic isotope effects on aromatic and benzylic hydroxylation by Chromobacterium violaceum phenylalanine hydroxylase as probes of chemical mechanism and reactivity (2008), Biochemistry, 47, 11118-11124.
[Boonyapiwat 2008] Boonyapiwat, B.; Forbes, B.; Mitchell, S.; Steventon, G.B. Phenylalanine 4-monooxygenase and the S-oxidation of S-carboxymethyl-L-cysteine by human cytosolic fractions (2008), Drug Metabol. Drug Interact., 23, 261-282.
[Lee 2008] Lee, Y.W.; Lee, D.H.; Kim, N.D.; Lee, S.T.; Ahn, J.Y.; Choi, T.Y.; Lee, Y.K.; Kim, S.H.; Kim, J.W.; Ki, C.S. Mutation analysis of PAH gene and characterization of a recurrent deletion mutation in Korean patients with phenylketonuria (2008), Exp. Mol. Med., 40, 533-540.
[Steventon 2009a] Steventon, G.B.; Mitchell, S.C. Phenylalanine 4-monooxygenase and the role of endobiotic metabolism enzymes in xenobiotic biotransformation (2009), Expert. Opin. Drug Metab. Toxicol., 5, 1213-1221.
[Brenner 2008] Brenner, E.; Smagulova, F.; Morozov, I. Independent origin of rare Y168H mutation of human phenylalanine hydroxylase gene in Russia (2008), Genetika, 44, 1435-1437.
[Pey 2009] Pey, A.L.; Martinez, A. Iron binding effects on the kinetic stability and unfolding energetics of a thermophilic phenylalanine hydroxylase from Chloroflexus aurantiacus (2009), J. Biol. Inorg. Chem., 14, 521-531.
[Kino 2009] Kino, K.; Hara, R.; Nozawa, A. Enhancement of L-tryptophan 5-hydroxylation activity by structure-based modification of L-phenylalanine 4-hydroxylase from Chromobacterium violaceum (2009), J. Biosci. Bioeng., 108, 184-189.
[Patel 2008] Patel, N.; Iliadou, C.; Boonyapiwat, B.; Barlow, D.; Forbes, B.; Mitchell, S.; Steventon, G. Enzyme kinetic and molecular modelling studies of sulphur-containing substrates of phenylalanine 4-monooxygenase (2008), J. Enzyme Inhib. Med. Chem., 23, 958-963.
[Dobrowolski 2009a] Dobrowolski, S.F.; Borski, K.; Ellingson, C.C.; Koch, R.; Levy, H.L.; Naylor, E.W. A limited spectrum of phenylalanine hydroxylase mutations is observed in phenylketonuria patients in western Poland and implications for treatment with 6R tetrahydrobiopterin (2009), J. Hum. Genet., 54, 335-339.
[Dobrowolski 2009b] Dobrowolski, S.F.; Pey, A.L.; Koch, R.; Levy, H.; Ellingson, C.C.; Naylor, E.W.; Martinez, A. Biochemical characterization of mutant phenylalanine hydroxylase enzymes and correlation with clinical presentation in hyperphenylalaninaemic patients (2009), J. Inherit. Metab. Dis., 32, 10-21.
[Boonyapiwat 2009] Boonyapiwat, B.; Panaretou, B.; Forbes, B.; Mitchell, S.C.; Steventon, G.B. Human phenylalanine monooxygenase and thioether metabolism (2009), J. Pharm. Pharmacol., 61, 63-67.
[Bik-Multanowski 2008] Bik-Multanowski, M.; Pietrzyk, J.; Didycz, B.; Szymczakiewicz-Multanowska, A. Development of a model for assessment of phenylalanine hydroxylase activity in newborns with phenylketonuria receiving tetrahydrobiopterin: A potential for practical implementation (2008), Mol. Genet. Metab., 94, 389-390.
[Steventon 2009b] Steventon, G.B.; Mitchell, S.C.; Perez, B.; Desviat, L.R.; Ugarte, M. The activity of wild type and mutant phenylalanine hydroxylase with respect to the C-oxidation of phenylalanine and the S-oxidation of S-carboxymethyl-L-cysteine (2009), Mol. Genet. Metab., 96, 27-31.
[Gunasekera 2009] Gunasekera, R.S.; Hyland, K. In vivo regulation of phenylalanine hydroxylase in the genetic mutant hph-1 mouse model (2009), Mol. Genet. Metab., 98, 264-272.
[Lartey 2009] Lartey, F.M.; Austic, R.E. Phenylalanine hydroxylase activity and expression in chicks subjected to phenylalanine imbalance or phenylalanine toxicity (2009), Poult. Sci., 88, 774-783.
[Stojiljkovic 2009] Stojiljkovic, M.; Perez, B.; Desviat, L.R.; Aguado, C.; Ugarte, M.; Pavlovic, S. The missense p.S231F phenylalanine hydroxylase gene mutation causes complete loss of enzymatic activity in vitro (2009), Protein J., 28, 294-299.
[Zhuang 2010] Zhuang, N.; Seo, K.H.; Chen, C.; Kim, H.L.; Park, Y.S.; Lee, K.H. Purification, crystallization and crystallographic analysis of Dictyostelium discoideum phenylalanine hydroxylase in complex with dihydrobiopterin and FeIII (2010), Acta Crystallogr. Sect. F, 66, 463-466.
[Flydal 2010] Flydal, M.I.; Mohn, T.C.; Pey, A.L.; Siltberg-Liberles, J.; Teigen, K.; Martinez, A. Superstoichiometric binding of L-Phe to phenylalanine hydroxylase from Caenorhabditis elegans: evolutionary implications (2010), Amino Acids, 39, 1463-1475.
[Li 2011] Li, J.; Ilangovan, U.; Daubner, S.C.; Hinck, A.P.; Fitzpatrick, P.F. Direct evidence for a phenylalanine site in the regulatory domain of phenylalanine hydroxylase (2011), Arch. Biochem. Biophys., 505, 250-255.
[Li 2010] Li, J.; Dangott, L.J.; Fitzpatrick, P.F. Regulation of phenylalanine hydroxylase: conformational changes upon phenylalanine binding detected by hydrogen/deuterium exchange and mass spectrometry (2010), Biochemistry, 49, 3327-3335.
[Leandro 2011] Leandro, J.; Leandro, P.; Flatmark, T. Heterotetrameric forms of human phenylalanine hydroxylase: co-expression of wild-type and mutant forms in a bicistronic system (2011), Biochim. Biophys. Acta, 1812, 602-612.
[Gersting 2010] Gersting, S.W.; Staudigl, M.; Truger, M.S.; Messing, D.D.; Danecka, M.K.; Sommerhoff, C.P.; Kemter, K.F.; Muntau, A.C. Activation of phenylalanine hydroxylase induces positive cooperativity toward the natural cofactor (2010), J. Biol. Chem., 285, 30686-30697.
[Boonyapiwat 2011] Boonyapiwat, B.; Mitchell, S.; Steventon, G. Recombinant heteromeric phenylalanine monooxygenase and the oxygenation of carbon and sulfur substrates (2011), J. Pharm. Pharmacol., 63, 558-564.
[Lye 2011] Lye, L.F.; Kang, S.O.; Nosanchuk, J.D.; Casadevall, A.; Beverley, S.M. Phenylalanine hydroxylase (PAH) from the lower eukaryote Leishmania major (2011), Mol. Biochem. Parasitol., 175, 58-67.
[Antypa 2010] Antypa, A.; Rebello, C.; Biernacka, A.; Krajewski, K.; Cassam, J.; Mitchell, S.C.; Steventon, G.B. Post-translational activation of human phenylalanine 4-monooxygenase from an endobiotic to a xenobiotic enzyme by reactive oxygen and reactive nitrogen species (2010), Xenobiotica, 40, 319-330.
[Jaffe 2013] Jaffe, E.K.; Stith, L.; Lawrence, S.H.; Andrake, M.; Dunbrack, R.L. A new model for allosteric regulation of phenylalanine hydroxylase: implications for disease and therapeutics (2013), Arch. Biochem. Biophys., 530, 73-82.
[Roberts 2013] Roberts, K.M.; Pavon, J.A.; Fitzpatrick, P.F. Kinetic mechanism of phenylalanine hydroxylase: intrinsic binding and rate constants from single-turnover experiments (2013), Biochemistry, 52, 1062-1073.
[Daubner 2013] Daubner, S.C.; Avila, A.; Bailey, J.O.; Barrera, D.; Bermudez, J.Y.; Giles, D.H.; Khan, C.A.; Shaheen, N.; Thompson, J.W.; Vasquez, J.; Oxley, S.P.; Fitzpatrick, P.F. Mutagenesis of a specificity-determining residue in tyrosine hydroxylase establishes that the enzyme is a robust phenylalanine hydroxylase but a fragile tyrosine hydroxylase (2013), Biochemistry, 52, 1446-1455.
[Ronau 2013] Ronau, J.A.; Paul, L.N.; Fuchs, J.E.; Corn, I.R.; Wagner, K.T.; Liedl, K.R.; Abu-Omar, M.M.; Das, C. An additional substrate binding site in a bacterial phenylalanine hydroxylase (2013), Eur. Biophys. J., 42, 691-708.
[Kim 2012] Kim, H.L.; Park, M.B.; Kim, Y.; Yang, Y.G.; Lee, S.W.; Zhuang, N.; Lee, K.H.; Park, Y.S. Dictyostelium phenylalanine hydroxylase is activated by its substrate phenylalanine (2012), FEBS Lett., 586, 3596-3600.
[Flydal 2013] Flydal, M.I.; Martinez, A. Phenylalanine hydroxylase: function, structure, and regulation (2013), IUBMB Life, 65, 341-349.
[Flydal 2012] Flydal, M.I.; Chatfield, C.H.; Zheng, H.; Gunderson, F.F.; Aubi, O.; Cianciotto, N.P.; Martinez, A. Phenylalanine hydroxylase from Legionella pneumophila is a thermostable enzyme with a major functional role in pyomelanin synthesis (2012), PLoS ONE, 7, e46209.
[Carluccio 2013] Carluccio, C.; Fraternali, F.; Salvatore, F.; Fornili, A.; Zagari, A. Structural features of the regulatory ACT domain of phenylalanine hydroxylase (2013), PLoS ONE, 8, e79482.
[Shi 2012] Shi, Z.; Sellers, J.; Moult, J. Protein stability and in vivo concentration of missense mutations in phenylalanine hydroxylase (2012), Proteins, 80, 61-70.
[Ronau 2014] Ronau, J.A.; Paul, L.N.; Fuchs, J.E.; Liedl, K.R.; Abu-Omar, M.M.; Das, C. A conserved acidic residue in phenylalanine hydroxylase contributes to cofactor affinity and catalysis (2014), Biochemistry, 53, 6834-6848 .
[Roberts 2014] Roberts, K.M.; Khan, C.A.; Hinck, C.S.; Fitzpatrick, P.F. Activation of phenylalanine hydroxylase by phenylalanine does not require binding in the active site (2014), Biochemistry, 53, 7846-7853 .
[Zhang 2015] Zhang, S.; Hinck, A.P.; Fitzpatrick, P.F. The amino acid specificity for activation of phenylalanine hydroxylase matches the specificity for stabilization of regulatory domain dimers (2015), Biochemistry, 54, 5167-5174 .
[Subedi 2016] Subedi, B.P.; Fitzpatrick, P.F. Kinetic mechanism and intrinsic rate constants for the reaction of a bacterial phenylalanine hydroxylase (2016), Biochemistry, 55, 6848-6857 .
[Hayakawa 2017] Hayakawa, D.; Yamaotsu, N.; Nakagome, I.; Ozawa, S.I.; Yoshida, T.; Hirono, S. In silico analyses of the effects of a point mutation and a pharmacological chaperone on the thermal fluctuation of phenylalanine hydroxylase (2017), Biophys. Chem., 228, 47-54 .
[Ye 2016] Ye, S.; Zhou, L.; Zhou, Z. Thermal stability improvement for phenylalanine hydroxylase by site-directed mutagenesis (2016), Chin. J. Biotechnol., 32, 1243-1254 .
[Ramirez 2017] Ramirez, A.M.; Rodriguez-Lopez, A.; Ardila, A.; Beltran, L.; Patarroyo, C.A.; Melendez, A.D.P.; Sanchez, O.F.; Almeciga-Diaz, C.J. Production of human recombinant phenylalanine hydroxylase in Lactobacillus plantarum for gastrointestinal delivery (2017), Eur. J. Pharm. Sci., 109, 48-55 .
[Leandro 2017a] Leandro, J.; Stokka, A.J.; Teigen, K.; Andersen, O.A.; Flatmark, T. Substituting Tyr138 in the active site loop of human phenylalanine hydroxylase affects catalysis and substrate activation (2017), FEBS Open Bio, 7, 1026-1036 .
[Leandro 2017b] Leandro, J.; Saraste, J.; Leandro, P.; Flatmark, T. PKU mutation p.G46S prevents the stereospecific binding of L-phenylalanine to the dimer of human phenylalanine hydroxylase regulatory domain (2017), FEBS open bio, 7, 195-203 .
[Pecimonova 2017] Pecimonova, M.; Polak, E.; Csicsay, F.; Reblova, K.; Stojiljkovic, M.; Levarski, Z.; Skultety, L.; Kadasi, L.; Soltysova, A. Functional and structural characterisation of 5 missense mutations of the phenylalanine hydroxylase (2017), Gen. Physiol. Biophys., 36, 361-371 .
[Yu 2014] Yu, W.; He, J.; Yang, X.; Zou, H.; Gui, J.; Wang, R.; Yang, L.; Wang, Z.; Lei, Q. Characterization of phenylalanine hydroxylase gene mutations in phenylketonuria in Xinjiang of China (2014), Int. J. Clin. Exp. Med., 7, 4406-4412 .
[Meisburger 2016] Meisburger, S.P.; Taylor, A.B.; Khan, C.A.; Zhang, S.; Fitzpatrick, P.F.; Ando, N. Domain movements upon activation of phenylalanine hydroxylase characterized by crystallography and chromatography-coupled small-angle X-ray scattering (2016), J. Am. Chem. Soc., 138, 6506-6516 .
[Zhang 2016] Zhang, S.; Fitzpatrick, P.F. Identification of the allosteric site for phenylalanine in rat phenylalanine hydroxylase (2016), J. Biol. Chem., 291, 7418-7425 .
[Chadha 2015] Chadha, N.; Tiwari, A.K.; Kumar, V.; Milton, M.D.; Mishra, A.K. In silico thermodynamics stability change analysis involved in BH4 responsive mutations in phenylalanine hydroxylase QM/MM and MD simulations analysis (2015), J. Biomol. Struct. Dyn., 33, 573-583 .
[Carluccio 2016] Carluccio, C.; Fraternali, F.; Salvatore, F.; Fornili, A.; Zagari, A. Towards the identification of the allosteric Phe-binding site in phenylalanine hydroxylase (2016), J. Biomol. Struct. Dyn., 34, 497-507 .
[Reblova 2015] Reblova, K.; Kulhanek, P.; Fajkusova, L. Computational study of missense mutations in phenylalanine hydroxylase (2015), J. Mol. Model., 21, 70 .
[Baruteau 2014] Baruteau, J.; Nyabi, O.; Najimi, M.; Fauvart, M.; Sokal, E. Adult human liver mesenchymal progenitor cells express phenylalanine hydroxylase (2014), J. Pediatr. Endocrinol. Metab., 27, 863-868 .
[Shen 2016] Shen, N.; Heintz, C.; Thiel, C.; Okun, J.G.; Hoffmann, G.F.; Blau, N. Co-expression of phenylalanine hydroxylase variants and effects of interallelic complementation on in vitro enzyme activity and genotype-phenotype correlation (2016), Mol. Genet. Metab., 117, 328-335 .
[Becher 2016] Becher, I.; Werner, T.; Doce, C.; Zaal, E.A.; Toegel, I.; Khan, C.A.; Rueger, A.; Muelbaier, M.; Salzer, E.; Berkers, C.R.; Fitzpatrick, P.F.; Bantscheff, M.; Savitski, M.M. Thermal profiling reveals phenylalanine hydroxylase as an off-target of panobinostat (2016), Nat. Chem. Biol., 12, 908-910 .
[Arturo 2016] Arturo, E.; Gupta, K.; Héroux, A.; Stith, L.; Cross, P.; Parker, E.; Loll, P.; Jaffe, E. First structure of full-length mammalian phenylalanine hydroxylase reveals the architecture of an autoinhibited tetramer (2016), Proc. Natl. Acad. Sci. USA, 113, 2394-2399 .
[Fuchs 2014] Fuchs, J.; Fuchs, D.; Liedl, K. Dynamic regulation of phenylalanine hydroxylase (2014), Pteridines, 25, 33-39 .
[Patel 2016] Patel, D.; Kopec, J.; Fitzpatrick, F.; McCorvie, T.J.; Yue, W.W. Structural basis for ligand-dependent dimerization of phenylalanine hydroxylase regulatory domain (2016), Sci. Rep., 6, 23748 .
[Vandenbossche 2016] Vandenbossche, E.; Lucas, C.; Mistry, L.; Garfield, E.; Mitchell, S.; Steventon, G. Phenylalanine monooxygenase and the sulfur oxygenation of S-carboxymethyl-L-cysteine in mice (2016), Xenobiotica, 46, 379-384 .